Mitochondria transfer in ischemic stroke
Role of mitochondria transmission in ischemic stroke: Friend or foe?. Lan Yang, et al. Redox Biol. 2025 Nov;87(NA). PMC12492026, F3

Mitochondria transfer in ischemic stroke. (A) Astrocytes transfer to neurons via EVs: Lactylation of ARF1 through CD38/cADPR signaling and LRP1 inhibition promotes functional mitochondria transfer via EVs. EVs internalization occurs through pinocytosis and endocytosis, followed by lysosomal degradation or fusion with damaged neuronal mitochondria. (B) Astrocytes transfer to neurons via TNTs: After ischemic stroke, ROS derived from plasma membrane NOX, cytoplasmic XO, and mitochondria initiate the formation of TNTs at the plasma membrane through activation of the Akt/PI3K/mTOR signaling pathway. ROS upregulates caspase-3 to guide the directional extension of TNTs by creating a spatial gradient of reduced S100A4. During the early stages of TNTs' elongation, Wnt5a-induced phosphorylation of βCaMKII causes its dissociation from actin filaments, enabling recruitment of actin-regulatory proteins and cytoskeletal assembly. The magnified panel highlights the structural components supporting mitochondrial trafficking within TNTs. (C) Intercellular transfer within BBB: Functional mitochondria are transferred from endothelial cells and pericytes to injured astrocytes via TNTs; Bidirectional mitochondrial exchange occurs between healthy and damaged endothelial cells through TNTs-mediated transfer. (D) Stem cells transfer to neurons via TNTs: Mesenchymal stem cells establish TNTs through SIRT-1-dependent upregulation of RHOT-1 and MFN2 expression.TNTs, Tunneling nanotubes; Akt, Protein kinase B; PI3K, Phosphoinositide 3-kinase; mTOR, Mechanistic target of rapamycin; S100A4, S100 calcium-binding protein A4; Wnt5a, Wingless-type MMTV integration site family member 5A; βCaMKII, β calcium/calmodulin-dependent protein kinase II; ARF1, ADP-ribosylation factor 1CD38, Cluster of differentiation 38; cADPR, Cyclic ADP-ribose; LRP1, Low-density lipoprotein receptor-related protein 1; EVs, Extracellular vesicles; SIRT-1, Sirtuin 1; RHOT-1 (or MIRO1), Ras homolog family member T1; MFN2, Mitofusin 2

Text mining of the figure suggests these Homo sapiens genes: LRP1, CD38, CA3, MTOR, WNT5A, MFN2, MFN1, RHOT1
